HTR3B is a serotonin-activated cation-selective channel (Human).
GO-CAM causal activity model. Organism: Homo sapiens.

Activities:
1. serotonin-gated monoatomic cation channel activity, enabled by HTR3B [direct assay: PMID 9950429]
   occurs in: plasma membrane [PMID 21138434]
   part of: serotonin-gated cation-selective signaling pathway [PMID 9950429]
   small-molecule activator (+): serotonin(1+)

Gene products: HTR3B